Pathway figure: The enemy within: endogenous retroelements and autoimmune disease
Paper: The enemy within: endogenous retroelements and autoimmune disease. Hannah E. Volkman, et al. Nat Immunol. ;15(5):415-422. PMC4131434, F4
Candidate Homo sapiens genes, from OCR of the figure and alias matching: CGAS, IFI16, TBK1, IRF3

Caption: Failure to metabolize reverse transcribed products causes inappropriate activation of the DNA sensing pathway, chronic type I IFN production, and autoimmune disease. Disease intervention strategies include blockade of type I IFNs, preventing signaling through the ISD pathway through TBK1 specific inhibitors, and elimination of reverse transcribed products through the use of reverse transcriptase inhibitors (RTIs).
